Organism: Pseudomonas aeruginosa PAO1
Source: Abasy Atlas

Repressed targets (1):
- exsD (PA1714), ExsD protein: strong evidence

Regulon: exsC regulon
Regulator gene: PA1710, exoenzyme S synthesis protein ExsC
